Organism: Homo sapiens
Location: Membrane; Single-pass type I membrane protein (Potential)
General function: Involved in metal ion binding
Specific function: The alpha-2/delta subunit of voltage-dependent calcium channels regulates calcium current density and activation/inactivation kinetics of the calcium channel. Acts as a regulatory subunit for P/Q-type calcium channel (CACNA1A), N-type (CACNA1B), L-type (CACNA1C OR CACNA1D) but not T-type (CACNA1G)
Domains: VWA (PF00092), Cache_1 (PF02743), VWA_N (PF08399)

## Associated metabolites
Calcium; Nilvadipine (PMID 9249249, 10525060, 20097194, 11426839, 19634509, 10374627)

## Gene Ontology
Component: cell part; membrane

## References
PMID 15489334, PMID 12181424, PMID 11687876, PMID 11245980

Protein: Voltage-dependent calcium channel subunit alpha-2/delta-3 (gene CACNA2D3, UniProt Q8IZS8, HMDBP07486, locus 3p21.1); also called Voltage-dependent calcium channel subunit alpha-2-3, Voltage-dependent calcium channel subunit delta-3, Voltage-gated calcium channel subunit alpha-2/delta-3